Simenepag
KEGG drug group DG02024

[Members]
  D09962  Simenepag (USAN/INN)
  D09963  Simenepag isopropyl (USAN)
